EC 3.4.21.19: glutamyl endopeptidase (BRENDA) (part 2 of 3)
Reaction: Preferential cleavage: Glu-/-, Asp-/-

Mil'gotina, E.I.; Voyushina, T.L.; Chestukhina, G.G. Glutamyl endopeptidases: structure, function, and practical application (2003), Russ. J. Bioorg. Chem., 29, 511-522.
Organisms: Bacillus licheniformis, Staphylococcus aureus, Staphylococcus aureus V8, Streptomyces griseus, Bacillus subtilis
Application: analysis (study of structure-function organization of anti-HIV and antitumor proteins MAP30 and GAP31 by limited proteolysis with V8-GSE, enzym may be useful for studying other proteins as well) [Staphylococcus aureus]; synthesis (enzyme can be used as catalyst for peptide synthesis in hydrophilic organic solvents with low water content, e.g. acetonitrile, overview) [Staphylococcus aureus]
Names used: BL-GSE [Bacillus licheniformis]; BS-GSE [Bacillus subtilis]; glutamic acid-specific endopeptidase [Staphylococcus aureus, Bacillus subtilis, Bacillus licheniformis, Streptomyces griseus]; SG-GSE [Streptomyces griseus]; V8 protease [Staphylococcus aureus]; V8-GSE [Staphylococcus aureus]

Trachuk, L.A.; Shcheglov, A.S.; Milgotina, E.I.; Chestukhina, G.G. In vitro maturation pathway of a glutamyl endopeptidase precursor from Bacillus licheniformis (2005), Biochimie, 87, 529-537.
Organisms: Bacillus licheniformis
Protein: recombinant enzyme
Localisation: cytoplasm (recombinant expression as insoluble inclusion bodies)
Post-translational modification: proteolytic modification (proteolytic modification of native precursor results in a 25 kDa protein. Recombinant expression of enzyme in Escherichia coli with subsequent renaturation of inclusion bodies results in a 26 kDa protein that is converted to 25 kDa mature protein by limited proteolysis trypsin or subtilisin. Clomplete cleavage of N-terminal pro-peptide is necessary for final packing and activation of enzyme)
Renaturation: recombinant expression of enzyme as insoluble inclusion bodies, solubilization in 6 M guanidine-HCl in presence of reducing agent and renaturation by fast frequent dilution method. Highest yield of refolded protein at pH 8.4, 4°C. Renaturation is accompanied by gradual splitting of K12-E13 and T47-E48 bonds resulting in a 26 kDa protein
Application: synthesis (recombinant expression of enzyme as insoluble inclusion bodies, solubilization in 6 M guanidine-HCl in presence of reducing agent and renaturation by fast frequent dilution method. Highest yield of refolded protein at pH 8.4, 4°C. Renaturation is accompanied by gradual splitting of K12-E13 and T47-E48 bonds resulting in a 26 kDa protein that is converted to 25 kDa mature protein by limited proteolysis trypsin or subtilisin. Complete cleavage of N-terminal pro-peptide is necessary for final packing and activation of enzyme)

Kawalec, M.; Potempa, J.; Moon, J.L.; Travis, J.; Murray, B.E. Molecular diversity of a putative virulence factor: purification and characterization of isoforms of an extracellular serine glutamyl endopeptidase of Enterococcus faecalis with different enzymatic activities (2005), J. Bacteriol., 187, 266-275.
Organisms: Enterococcus faecalis, Enterococcus faecalis OG1RF
Protein: Q47809 [Enterococcus faecalis, Enterococcus faecalis OG1RF]
Substrates and products: benzyloxycarbonyl-Phe-Leu-Glu-p-nitroanilide + H2O -> benzyloxycarbonyl-Phe-Leu-Glu + p-nitroaniline (35% of the efficiency with succinyl-Ala-Ala-Pro-Glu-p-nitroanilide) [Enterococcus faecalis, Enterococcus faecalis OG1RF]; succinyl-Ala-Ala-Pro-Glu-p-nitroanilide + H2O -> succinyl-Ala-Ala-Pro-Glu + p-nitroaniline [Enterococcus faecalis, Enterococcus faecalis OG1RF]
Inhibitors (-): 3,4-dichloroisocoumarin (0.3 mM, 62% inhibition of isoform -1S-SprE) [Enterococcus faecalis]; diisopropyl fluorophosphate (0.3 mM, complete inhibition of isoform -1S-SprE) [Enterococcus faecalis]; not inhibitory: E-64, pepstatin, o-phenanthroline, EDTA [Enterococcus faecalis]; NaCl (1 mM, 80% inhibition of isoform -1S-SprE) [Enterococcus faecalis]
KM: 1.027 mM for succinyl-Ala-Ala-Pro-Glu-p-nitroanilide (isoform -1S-SprE, pH 7.5, 37°C) [Enterococcus faecalis]
Specific activity: 20140 µmol/min/mg (isoform -1S-SprE, pH 7.5, 37°C) [Enterococcus faecalis]
Localisation: extracellular [Enterococcus faecalis]
Post-translational modification: proteolytic modification (proteolytic modification of zymogen dependent on the presence of gelatinase. In absence of gelatinase, maturation to different isoforms including a highly active isoform -1S-SprE with protein sequence Ser-1 to Glu227) [Enterococcus faecalis]
pH optimum: 7-7.5 (isoform -1S-SprE, inversely dependent on the ionic strength of buffer) [Enterococcus faecalis]
Storage: -70°C, all isoforms stable for at least 6 months [Enterococcus faecalis]; 4°C, isoform -1S-SprE, 50% loss of activity within 4 weeks, isoform 1l-SprE, stable [Enterococcus faecalis]

Seeley, E.H.; Riggs, L.D.; Regnier, F.E. Reduction of non-specific binding in Ga(III) immobilized metal affinity chromatography for phosphopeptides by using endoproteinase glu-C as the digestive enzyme (2005), J. Chromatogr. B, 817, 81-88.
Organisms: Staphylococcus aureus
Protein: V8, commercial preparation
Application: analysis (increase in selectivity of immobilized metal affinity chromatography for phosphopeptides by use of enzyme for protein digestion. Enzyme cleaves proteins at acidic residues and reduces the number of acidic residues in peptides. Application of method to a selction of model proteins and to bovine milk)

Chastukhina, I.B.; Sharipova, M.R.; Gabdrakhmanova, L.A.; Balaban, N.P.; Safina, D.R.; Kostrov, S.V.; Rudenskaya, G.N.; Leshchinskaya, I.B. The regulation of Bacillus intermedius glutamyl endopeptidase biosynthesis in the recombinant Bacillus subtilis strain AJ73 during sporulation (2004), Microbiology, 73, 279-285.
Organisms: Bacillus intermedius
Protein: increased accumulation of recombinant enzyme during stationary growth phase by growth in presence of phosphate or ammonium ions, and in presence of gelatin or casein. During sporulation, enzyme production is stimulated by Ca2+, Mn2+, and Co2+, and inhibited by Zn2+, Fe2+, and Cu2+. Glucose is not inhibitory to enzyme production during stationary growth
Application: synthesis (increased accumulation of recombinant enzyme in Bacillus subtilis during stationary growth phase by growth in presence of phosphate or ammonium ions, and in presence of gelatin or casein. During sporulation, enzyme production is stimulated by Ca2+, Mn2+, and Co2+, and inhibited by Zn2+, Fe2+, and Cu2+. Glucose is not inhibitory to enzyme production during stationary growth)

Chastukhina, I.B.; Sharipova, M.R.; Gabdrakhmanova, L.A.; Balaban, N.P.; Kostrov, S.V.; Rudenskaya, G.N.; Leshchinskaya, I.B. Peculiarities of the biosynthesis of Bacillus intermedius glutamyl endopeptidase in recombinant Bacillus subtilis cells during the stationary growth phase (2005), Microbiology, 74, 32-39.
Organisms: Bacillus intermedius
Protein: increased accumulation of recombinant enzyme by growth in presence of casein or gelatin. During stationary growth phase, enzyme production is stimulated by Ca2+, Mn2+, and Co2+, and inhibited by Zn2+, Fe2+, and Cu2+
Application: synthesis (increased accumulation of recombinant enzyme in Bacillus subtilis by growth in presence of casein or gelatin. During stationary growth phase, enzyme production is stimulated by Ca2+, Mn2+, and Co2+, and inhibited by Zn2+, Fe2+, and Cu2+)

Forsberg, J.; Stroem, J.; Kieselbach, T.; Larsson, H.; Alexciev, K.; Engstroem, A.; Akerlund, H. Protease activities in the chloroplast capable of cleaving an LHCII N-terminal peptide (2005), Physiol. Plant., 123, 21-29.
Organisms: Pisum sativum
Substrates and products: LHCH N-terminal peptide + H2O N-terminal loop and first turn in helix B of light-harvesting complex II from pea; products: (not stated)
Inhibitors (-): antipain 87% inhibition; E-64 50% inhibition; EDTA 30% inhibition; Pefabloc SC complete inhibition
Localisation: chloroplast stroma
Subunits: x * 95000, SDS-PAGE
Molecular weight: 95000 x * 95000, SDS-PAGE
Purification: partial

Demidyuk, I.V.; Romanova, D.V.; Nosovskaya, E.A.; Chestukhina, G.G.; Kuranova, I.P.; Kostrov, S.V. Modification of substrate-binding site of glutamyl endopeptidase from Bacillus intermedius (2004), Protein Eng. Des. Sel., 17, 411-416.
Organisms: Bacillus intermedius
Substrates and products: azocasein + H2O -> ?; benzyloxycarbonyl-L-Ala-L-Ala-L-Leu-L-Glu-4-nitroanilide + H2O -> benzyloxycarbonyl-L-Ala-L-Ala-L-Leu-L-Glu + 4-nitroaniline; no cleavage of certain substrates of chymotrypsin; Oxidized insulin B-chain + H2O -> ? (product: cleavage of bond E13-A14)
KM: 0.67 mM for benzyloxycarbonyl-L-Ala-L-Ala-L-Leu-L-Glu-4-nitroanilide (wild-type, pH 8.5, 37°C); 3.3 mM for benzyloxycarbonyl-L-Ala-L-Ala-L-Leu-L-Glu-4-nitroanilide (mutant H186T, pH 8.5, 37°C)
kcat: 0.027 s-1 for benzyloxycarbonyl-L-Ala-L-Ala-L-Leu-L-Glu-4-nitroanilide (mutant H186T, pH 8.5, 37°C); 16.6 s-1 for benzyloxycarbonyl-L-Ala-L-Ala-L-Leu-L-Glu-4-nitroanilide (wild-type, pH 8.5, 37°C)
Variants: H186T (no effect on enzyme specificity, 4.9fold increase in KM-value, 600fold decrease in kcat-value)
Subunits: x * 23000, SDS-PAGE
Molecular weight: 23000 Da (x * 23000, SDS-PAGE)
Thermal stability: 50 °C (mutant H186T, 150 min, no loss of activity)
Storage: 4°C, 10 months, no loss of activity for mutant H186T

Nemoto, T.K.; Ohara-Nemoto, Y.; Ono, T.; Kobayakawa, T.; Shimoyama, Y.; Kimura, S.; Takagi, T. Characterization of the glutamyl endopeptidase from Staphylococcus aureus expressed in Escherichia coli (2008), FEBS J., 275, 573-587.
Organisms: Staphylococcus aureus, Staphylococcus epidermidis
Natural substrates and products: GluV8 + H2O -> ? (degradation of the C-terminus at the Glu279-Asp280 bond is suspected to be a result from autoproteolysis; product: 38 kDa species) [Staphylococcus aureus]; specifically cleaves the peptide bond after the negatively charged residues Glu and, less potently, Asp [Staphylococcus epidermidis]; specifically cleaves the peptide bond after the negatively charged residues Glu and, less potently, Asp, key role in degrading the cell-bound Staphylococcus surface adhesion molecules of fibronectin-binding proteins and protein A [Staphylococcus aureus]
Substrates and products: casein + H2O -> ? [Staphylococcus aureus, Staphylococcus epidermidis]; Z-Leu-Leu-Glu-MCA + H2O -> ? [Staphylococcus aureus, Staphylococcus epidermidis]
Post-translational modification: proteolytic modification (upon thermolysin treatment the 44 kDa protein is converted to a 42 kDa species and, finally, to 38 and 40 kDa species, degradation of C-terminus at the Glu279-Asp280 bond is suspected to be a result from autoproteolysis) [Staphylococcus aureus]
Variants: DELTA1-48 (the 38 and 40 kDa mature forms are obtained after thermolysin treatment) [Staphylococcus aureus]; DELTA1-55 (the 38 and 40 kDa mature forms are obtained after thermolysin treatment) [Staphylococcus aureus]; DELTA1-60 (the 38 and 40 kDa mature forms are obtained after thermolysin treatment) [Staphylococcus aureus]; DELTA1-62 (the 38 and 40 kDa mature forms are obtained after thermolysin treatment) [Staphylococcus aureus]; DELTA1-64 (poor expression in Escherichia coli, resulting enzyme thoroughly degraded upon thermolysin treatment, very low activity) [Staphylococcus aureus]; DELTA1-65 (poor expression in Escherichia coli, resulting enzyme thoroughly degraded upon thermolysin treatment, activity hardly detectable) [Staphylococcus aureus]; E62Q/E65S (mutation prevent degradation of protein, slightly accelerated proliferation rate compared with wild type enzyme when expressed in Escherichia coli) [Staphylococcus aureus]; E62Q/E65S/A67P/N68P (efficient suppression of proteolysis, strongly accelerated proliferation rate compared with wild type enzyme when expressed in Escherichia coli) [Staphylococcus aureus]; mature protein sequence is fused with the pro-sequence of the analogous enzyme from Staphylococcus epidermidis, suppression of protein degradation, accelerated proliferation rate compared with wild type enzyme when expressed in Escherichia coli [Staphylococcus aureus]; S237A (mutation introduced into the fusion protein containing the mature protein sequence and the pro-sequence of the analogous enzyme from Staphylococcus epidermidis, no proteinolytic activity) [Staphylococcus aureus]; S66R (insertion of a trypsin degradable sequence, successful enzyme processing by trypsin instead of thermolysin, enhanced Glu-specific activity) [Staphylococcus aureus]; S66R/V69A (insertion of a trypsin degradable sequence at position 66, successful enzyme processing by trypsin instead of thermolysin, 4.5% of activity compared with the Val69 native form) [Staphylococcus epidermidis]; S66R/V69F (insertion of a trypsin degradable sequence at position 66, successful enzyme processing by trypsin instead of thermolysin, 1.4% of activity compared with the Val69 native form) [Staphylococcus epidermidis]; S66R/V69G (insertion of a trypsin degradable sequence at position 66, successful enzyme processing by trypsin instead of thermolysin, 1.1% of activity compared with the Val69 native form) [Staphylococcus epidermidis]; S66R/V69S (insertion of a trypsin degradable sequence at position 66, successful enzyme processing by trypsin instead of thermolysin, 0.6% of activity compared with the Val69 native form) [Staphylococcus epidermidis]; V69A (mutation introduced into the fusion protein containing the mature protein sequence and the pro-sequence of the analogous enzyme from Staphylococcus epidermidis, normal processing of propeptide to mature protein, no proteinolytic activity) [Staphylococcus aureus]; V69F (mutation introduced into the fusion protein containing the mature protein sequence and the pro-sequence of the analogous enzyme from Staphylococcus epidermidis, normal processing of propeptide to mature protein, no proteinolytic activity) [Staphylococcus aureus]; V69G (mutation introduced into the fusion protein containing the mature protein sequence and the pro-sequence of the analogous enzyme from Staphylococcus epidermidis, normal processing of propeptide to mature protein, no proteinolytic activity) [Staphylococcus aureus]
Subunits: mobility of the mature protein on SDS-PAGE is altered by heating the samples, proteins can be fully renaturated under conditions of zymography [Staphylococcus aureus]; x * 29000-32000, SDS-PAGE, full length protein [Staphylococcus epidermidis]; x * 40000, SDS-PAGE, recombinant full length protein [Staphylococcus aureus]; x * 44000, SDS-PAGE, recombinant fusion protein containing the mature protein sequence and the pro-sequence of the analogous enzyme from Staphylococcus epidermidis, minor species of 42000 Da obtained after purification [Staphylococcus aureus]
Molecular weight: 40000 Da (x * 40000, SDS-PAGE, recombinant full length protein) [Staphylococcus aureus]; 44000 Da (x * 44000, SDS-PAGE, recombinant fusion protein containing the mature protein sequence and the pro-sequence of the analogous enzyme from Staphylococcus epidermidis, minor species of 42000 Da obtained after purification) [Staphylococcus aureus]
Cloning: expressed as soluble His-tag fusion protein in Escherichia coli [Staphylococcus epidermidis]; expressed in Escherichia coli, poor expression of native full length protein, successful expression when mature protein sequence is fused with the pro-sequence of the analogous enzyme from Staphylococcus epidermidis, successful expression of double and four point mutant in Escherichia coli [Staphylococcus aureus]
Purification: large scale purification as one step purification using Talon affinity chromatography [Staphylococcus epidermidis]; recombinant fusion protein containing the mature protein sequence and the pro-sequence of the analogous enzyme from Staphylococcus epidermidis and the four point mutant enzyme in large scale using Talon affinity chromatography [Staphylococcus aureus]
Names used: GluSE (enzyme consists of 282 amino acids, composed of a preprosequence (Met1-Ser66) and a mature part (Val67-Gln282)) [Staphylococcus epidermidis]; GluV8 [Staphylococcus aureus]; V8 protease (member of the glutamyl endopeptidase I family, protein of 336 amino acids that includes a prepropeptide consisting of 68 residues (Met1-Asn68) and a C-terminal tail of 52 residues consisting of a 12fold repeat of the tripeptide Pro-Asp/Asn-Asn, prosegment is essential for the suppression of proteolytic activity, as well as for the correct folding of GluV8, indicating its role as an intramolecular chaperone) [Staphylococcus aureus]

Shagimardanova, E.I.; Chastukhina, I.B.; Shamsutdinov, T.R.; Balaban, N.P.; Mardanova, A.M.; Kostrov, S.V.; Sharipova, M.R. Heterologous expression of Bacillus intermedius gene of glutamyl endopeptidase in Bacillus subtilis strains defective in regulatory proteins (2007), Microbiology, 76, 569-574.
Organisms: Bacillus intermedius
Cloning: expressed in Bacillus subtilis recombinant strains with mutations in the regulatory proteins Spo0A, KinA, and Ger
Names used: gseBi gene product

Sharipova, M.R.; Shagimardanova, E.I.; Chastukhina, I.B.; Shamsutdinov, T.R.; Balaban, N.P.; Mardanova, A.M.; Rudenskaya, G.N.; Demidyuk, I.V.; Kostrov, S.V. The expression of Bacillus intermedius glutamyl endopeptidase gene in Bacillus subtilis recombinant strains (2007), Mol. Biol. Rep., 34, 79-87.
Organisms: Bacillus intermedius
Protein: Q9EXR9
Natural substrates and products: enzyme suspected to be involved in the outgrowth of spores when the germinating endospore converts into the vegetative cell; splits specifically the peptide bonds formed by alpha-carboxyl groups of glutamic and, and to a lesser extent, of aspartic acid
Substrates and products: casein + H2O -> ?; N-benzyloxycarbonyl-alpha-glutamic-p-nitroanilide + H2O -> N-benzyloxycarbonyl-alpha-glutamic acid + p-nitroaniline
Cloning: expressed in enzyme deficient strain Bacillus subtilis AJ73, sporulation and enzyme expression is strongly reduced when 1% glucose is added to the culture medium at the beginning of the growth phase, no effect of glucose addition after 20 h of cultivation period, slightly enhanced activity when glucose is added after 30 h of cultivation
Names used: gseBi gene product

Ono, T.; Nemoto, T.K.; Shimoyama, Y.; Kimura, S.; Ohara-Nemoto, Y. An Escherichia coli expression system for glutamyl endopeptidases optimized by complete suppression of autodegradation (2008), Anal. Biochem., 381, 74-80.
Organisms: Staphylococcus aureus, Staphylococcus aureus V8, Staphylococcus epidermidis, Staphylococcus warneri, Staphylococcus warneri JCM 2415
Protein: JCM 2415 [Staphylococcus warneri, Staphylococcus warneri JCM 2415]
Substrates and products: Ac-Ala-Ala-Asn-4-methylcoumaryl-7-amide + H2O -> ? (the C-terminal tripeptide of the prosequence of GluV8 (i.e., His66-Ala-Asn68) resembles the unprocessed GluV8 cleavable substrate Ac-Ala-Ala-Asn-4-methylcoumaryl-7-amide) [Staphylococcus aureus, Staphylococcus aureus V8]; Z-Ala-Ala-Asn-4-methylcoumaryl-7-amide + H2O -> ? (GluV8 also possesses trace activity toward Z-Ala-Ala-Asn-4-methylcoumaryl-7-amide that is at least 30fold higher than the activity for residual 4-methylcoumaryl-7-amide peptides that carried Ala, Phe, or Leu at their P1 position) [Staphylococcus aureus, Staphylococcus aureus V8]; Z-Leu-Leu-Glu-4-methylcoumaryl-7-amide + H2O -> ? [Staphylococcus aureus, Staphylococcus epidermidis, Staphylococcus warneri, Staphylococcus warneri JCM 2415, Staphylococcus aureus V8]
Activators (+): Thermolysin [Staphylococcus aureus, Staphylococcus epidermidis, Staphylococcus warneri]
Variants: GluV8mut5-SW, prepro-GluV8mut5 attached to mature GluSW [Staphylococcus warneri]; GluV8mut5, full-length GluV8 with five substitutions (Asp36His/Glu62Gln/Glu65Ser/Ala67Pro/Asn68Ser) in the prosegment, GluV8mut5DELTAC, GluV8mut5 with C-terminal 52 residues deleted, GluV8mut4nCSer237Ala, GluV8mut4nC with an amino acid substitution (Ser237Ala), GluV8mut5-SW, prepro-GluV8mut5 attached to mature GluSW [Staphylococcus aureus]
Molecular weight: 35000 Da (SDS-PAGE, wild-type GluSW) [Staphylococcus warneri]; 38000 Da (GluV8mut5-SW, SDS-PAGE) [Staphylococcus aureus]; 38000 Da (SDS-PAGE , GluV8mut5-SW) [Staphylococcus warneri]; 44000 Da (SDS-PAGE. GluV8 is scarcely expressed. Mutant GluV8mut5 shows a 44 kDa band having much higher density than that of GluV8mut4) [Staphylococcus aureus]
Cloning: expressed in Escherichia coli [Staphylococcus aureus, Staphylococcus epidermidis, Staphylococcus warneri]
Names used: GluSE [Staphylococcus epidermidis]; GluSW [Staphylococcus warneri]; glutamyl endopeptidase [Staphylococcus epidermidis, Staphylococcus warneri]; glutamyl endopeptidase I [Staphylococcus aureus]; GluV8 [Staphylococcus aureus]; V8 protease [Staphylococcus aureus]

Ohara-Nemoto, Y.; Ono, T.; Shimoyama, Y.; Kimura, S.; Nemoto, T.K. Homologous and heterologous expression and maturation processing of extracellular glutamyl endopeptidase of Staphylococcus epidermidis (2008), Biol. Chem., 389, 1209-1217.
Organisms: Staphylococcus epidermidis
Protein: gseA (P0C0Q1)
Localisation: extracellular
Molecular weight: 28000 Da (mature protease, small amounts of proenzymes with molecular masses of 32, 30, and 29 kDa are identified in the extracellular and cell wall-associated fractions)
Cloning: expressed in Escherichia coli
Purification: full length form of C-terminally His-tagged GluSE is purified as three proenzymes equivalent to the native ones
Names used: GluSE; glutamyl endopeptidase

Nemoto, T.K.; Ono, T.; Shimoyama, Y.; Kimura, S.; Ohara-Nemoto, Y. Determination of three amino acids causing alteration of proteolytic activities of staphylococcal glutamyl endopeptidases (2008), Biol. Chem., 390, 277-285.
Organisms: Staphylococcus aureus, Staphylococcus epidermidis, Staphylococcus warneri
Substrates and products: Ala-Glu-4-methylcoumaryl-7-amide + H2O -> ? [Staphylococcus aureus, Staphylococcus epidermidis, Staphylococcus warneri]; Leu-Leu-Glu-4-methylcoumaryl-7-amide + H2O -> ? [Staphylococcus aureus, Staphylococcus epidermidis, Staphylococcus warneri]
KM: 0.3 mM for Leu-Leu-Glu-4-methylcoumaryl-7-amide (chimera B) [Staphylococcus epidermidis]; 0.35 mM for Leu-Leu-Glu-4-methylcoumaryl-7-amide (GluSE-WP) [Staphylococcus epidermidis]; 1.32 mM for Leu-Leu-Glu-4-methylcoumaryl-7-amide (GluSE-WAP) [Staphylococcus epidermidis]; 2.84 mM for Leu-Leu-Glu-4-methylcoumaryl-7-amide (GluSE-W) [Staphylococcus epidermidis]; 4.15 mM for Leu-Leu-Glu-4-methylcoumaryl-7-amide (GluSE-P) [Staphylococcus epidermidis]
kcat: 6147 s-1 for Leu-Leu-Glu-4-methylcoumaryl-7-amide (chimera B,W185, V188, P189) [Staphylococcus epidermidis]; 7681 s-1 for Leu-Leu-Glu-4-methylcoumaryl-7-amide (GluSE-P, Y185, V188, P189) [Staphylococcus epidermidis]; 7695 s-1 for Leu-Leu-Glu-4-methylcoumaryl-7-amide (GluSE-WP, W185, V188, P189) [Staphylococcus epidermidis]; 8863 s-1 for Leu-Leu-Glu-4-methylcoumaryl-7-amide (GluSE-W, W185, V188, D189) [Staphylococcus epidermidis]; 9059 s-1 for Leu-Leu-Glu-4-methylcoumaryl-7-amide (GluSE-WAP, W185, A188, P189) [Staphylococcus epidermidis]
Specific activity: the combination of W185, V188, and P189, which naturally occurr on GluV8, exerts the highest protease activity. Among them, W185 and P189 can not be replaced by other amino acids for the full activity, but V188 could be replaced by hydrophobic amino acids, such as L188 for the two substrates, F188 for AE-MCA and I188 for LLE-MCA [Staphylococcus aureus]; W185, A188, and A189 are responsible for the activity of GluSW [Staphylococcus warneri]
Localisation: extracellular [Staphylococcus epidermidis, Staphylococcus warneri]
Variants: D189P (GluSE-P) [Staphylococcus epidermidis]; G176E/Q179E/Y185W/D189P/K191E/Y192F/S194G/S195A (GluV8DELTAC, the C-terminal 52 residues are deleted) [Staphylococcus aureus]; K191E/Y192F/S194G/S195A (GluSE-EFGA) [Staphylococcus epidermidis]; chimera A carries the N-terminal half of GluV8 (positions 1-118) and C-terminal half of GluSE (positions 119-216), chimera B carries GluV8, in which the third quarter from the N-terminus (positions 119-169) is replaced by the sequence of GluSE, chimera C carries GluV8, in which the C-terminal quarter (positions 170-216) is replaced by the sequence of GluSE, and Chimera D carries GluV8, in which the seventh part of 8 portions (positions 170-195) is replaced by the sequence of GluSE. The chimeric proteases as well as GluSE, GluV8, and GluV8DELTAC are converted to their mature forms by thermolysin treatment. When the 6 amino acids of GluSE are simultaneously replaced by those of GluV8, i.e., Y185W, D189P, L191E, Y192F, S194G, and S195A (designated GluSE-WPEFGA), the proteolytic activity of GluSE-WPEFGA becomes 3.8fold higher than that of GuV8DELTAC, in accordance with the super-activity of chimera B. GluSE/SW is composed of amino acids -66 to 169 of GluSE, which carried a putative proteolytic resistant region (residues 119-169) and amino acids 170-250 of GluSW. Activity of GluSE/SW becomes 4fold and 2fold higher than that of GluSE and GluSW [Staphylococcus epidermidis]; chimera A carries the N-terminal half of GluV8 (positions 1-118) and C-terminal half of GluSE (positions 119-216), chimera B carries GluV8, in which the third quarter from the N-terminus (positions 119-169) is replaced by the sequence of GluSE, chimera C carries GluV8, in which the C-terminal quarter (positions 170-216) is replaced by the sequence of GluSE, and Chimera D carries GluV8, in which the seventh part of 8 portions (positions 170-195) is replaced by the sequence of GluSE. The chimeric proteases as well as GluSE, GluV8, and GluV8DELTAC are converted to their mature forms by thermolysin treatment. When the 6 amino acids of GluSE are simultaneously replaced by those of GluV8, i.e., Y185W, D189P, L191E, Y192F, S194G, and S195A (designated GluSE-WPEFGA), the proteolytic activity of GluSE-WPEFGA becomes 3.8fold higher than that of GuV8DELTAC, in accordance with the super-activity of chimera B [Staphylococcus aureus]; GluSE/SW is composed of amino acids -66 to 169 of GluSE, which carried a putative proteolytic resistant region (residues 119-169) and amino acids 170-250 of GluSW. Activity of GluSE/SW becomes 4fold and 2fold higher than that of GluSE and GluSW [Staphylococcus warneri]; Y185W (GluSE-W) [Staphylococcus epidermidis]; Y185W/D189P (the activity of GluSE with the two substitutions, i.e., Y185W and D189P (designated GluSE-WP), is equivalent to that of GluSE-WPEFGA) [Staphylococcus epidermidis]; Y185W/D189P/K191E/Y192F/S194G/S195A (GluSE/WPEFGA) [Staphylococcus epidermidis]
Molecular weight: 28000 Da (SDS-PAGE) [Staphylococcus epidermidis]; 32000 Da (SDS-PAGE) [Staphylococcus warneri]
Cloning: expressed in Escherichia coli [Staphylococcus aureus, Staphylococcus epidermidis, Staphylococcus warneri]
Names used: GluSE [Staphylococcus epidermidis]; GluSW [Staphylococcus warneri]; glutamyl endopeptidase [Staphylococcus aureus, Staphylococcus epidermidis, Staphylococcus warneri]; GluV8 [Staphylococcus aureus]

Gasanov, E.V.; Demidyuk, I.V.; Shubin, A.V.; Kozlovskiy, V.I.; Leonova, O.G.; Kostrov, S.V. Hetero- and auto-activation of recombinant glutamyl endopeptidase from Bacillus intermedius (2008), Protein Eng. Des. Sel., 21, 653-658.
Organisms: Bacillus intermedius
Protein: Q9EXR9
Substrates and products: N-benzyloxycarbonyl-L-glutamyl-p-nitroanilide + H2O -> N-benzyloxycarbonyl-L-glutamate + p-nitroaniline
Cloning: different BIGEP forms (full-length precursor, precursor without signal peptide and mature part) are expressed in Escherichia coli
Purification: recombinant Bacillus intermedius glutamyl endopeptidase (BIGEP-Bs) is purified from Bacillus subtilis AJ73 strain
Names used: BIGEP; glutamyl endopeptidase

Boulais, P.E.; Dulude, D.; Cabana, J.; Heveker, N.; Escher, E.; Lavigne, P.; Leduc, R. Photolabeling identifies transmembrane domain 4 of CXCR4 as a T140 binding site (2009), Biochem. Pharmacol., 78, 1382-1390.
Organisms: Staphylococcus aureus
Substrates and products: CXCR4-T140 + H2O -> ? (T140 photolabeled CXCR4, a G-protein-coupled receptor, containing the photoreactive amino acid 4-benzoyl-L-phenylalanine, Bpa, in positions 5 or 10. V8 protease digestion of both CXCR4/125I-[Bpa5]T140 and CXCR4/125I-[Bpa10]T140 adducts generates a fragment of 6 kDa suggesting that the T140 photoanalogs labeled a fragment corresponding to Lys154-Glu179 of the receptors 4th transmembrane domain)
Names used: V8 protease

Murai, M.; Sekiguchi, K.; Nishioka, T.; Miyoshi, H. Characterization of the inhibitor binding site in mitochondrial NADH-ubiquinone oxidoreductase by photoaffinity labeling using a quinazoline-type inhibitor (2009), Biochemistry, 48, 688-698.
Organisms: Staphylococcus aureus
Substrates and products: 6-azido-4-(4-iodophenethylamino)quinazoline-labeled 49 kDa subunit of NADH-ubiquinone oxidoreductase + H2O -> ? (proteolytic mapping of the 49 kDa subunit with V8-protease, cleavage within the sequence region Asp41-Arg63: fragment A is predicted to be the peptide Thr25-Glu248, 224 amino acids, 26.0 kDa, which is further cleaved at Glu143 and give fragment B, Thr25-Glu143, 118 amino acids, overview)
Source tissue: commercial preparation
pH optimum: 7.8 (assay at)
Temperature optimum: 37 °C (assay at)
Names used: V8-protease

Tubby, S.; Wilson, M.; Nair, S.P. Inactivation of staphylococcal virulence factors using a light-activated antimicrobial agent (2009), BMC Microbiol., 9, 211.
Organisms: Staphylococcus aureus
Substrates and products: azocasein + H2O -> ?
Inhibitors (-): light (the activity of V8 protease is inhibited in a dose-dependent manner by exposure to laser light in the presence of light-activated antimicrobial agent methylene blue leading to degradation of the V8 protease that cannot be inhibited by the addition of a protease inhibitor); methylene blue (the activity of V8 protease is inhibited in a dose-dependent manner by exposure to laser light in the presence of light-activated antimicrobial agent methylene blue leaidng to degradation of the V8 protease that cannot be inhibited by the addition of a protease inhibitor)
pH optimum: 7 (assay at)
Temperature optimum: 37 °C (assay at)
Names used: endoproteinase Glu-C; V8 protease

Dolcini, L.; Sala, A.; Campagnoli, M.; Labo, S.; Valli, M.; Visai, L.; Minchiotti, L.; Monaco, H.L.; Galliano, M. Identification of the amniotic fluid insulin-like growth factor binding protein-1 phosphorylation sites and propensity to proteolysis of the isoforms (2009), FEBS J., 276, 6033-6046.
Organisms: Staphylococcus aureus
Substrates and products: insulin-like growth factor binding protein-1 + H2O -> insulin-like growth factor binding protein-1 peptide fragments (from human decidual cells during gestation. The phosphorylation state influences the propensity of IGFBP-1 to proteolysis, overview. Generation of Glu C peptides by V8 protease, overview; product: identification of Glu C peptides, overview)
Names used: Glu C; V8 protease

Such-Sanmartin, G.; Bosch, J.; Segura, J.; Gutierrez-Gallego, R. Generation of 5 and 17 kDa human growth hormone fragments through limited proteolysis (2009), Growth Factors, 27, 255-264.
Organisms: Staphylococcus aureus
Substrates and products: 22 kDa human growth hormone + H2O -> peptide fragment 1-32 of 22 kDa human growth hormone + peptide fragment 33-191 of 22 kDa human growth hormone (V8-protease digestion generates the fragment amino acids 33-191, resulting from a cleavage of the amino acids 32-33 bond)
Names used: V8-protease

Guedes, S.; Vitorino, R.; Domingues, M.R.; Amado, F.; Domingues, P. Mass spectrometry characterization of the glycation sites of bovine insulin by tandem mass spectrometry (2009), J. Am. Soc. Mass Spectrom., 20, 1319-1326.
Organisms: Staphylococcus aureus
Substrates and products: bovine insulin + H2O -> bovine insulin peptide fragments (product: mass spectrometric identification, detailed overview); glycosylated bovine insulin + H2O -> glycosylated bovine insulin peptide fragments (three differently glycosylated substrate forms; product: mass spectrometric identification, detailed overview); the specificity of endoproteinase Glu-C for glutamic acid depends on the pH
Source tissue: commercial preparation
pH optimum: 7.8 (assay at)
Temperature optimum: 37 °C (assay at)
Names used: endoproteinase Glu-C; Glu-C